Organism: Homo sapiens

Complexes listed under this subunit:
1. [this subunit] x3 [PDB; PDB:8xda, PDB:8xdb, PDB:8xd9, PDB:8blo, PDB:8xdc, PDB:8xde, PDB:8xdd, PDB:8xd7]

Subunit: SLC14A2